Curated chemical-gene interactions, Comparative Toxicogenomics Database
Organism: Canis lupus familiaris

Interactions in context:
- the compound inhibits the reaction [mastoparan results in increased secretion of HEXB protein] (PMID 21671308)

Compound: YM-254890 (MeSH C475455)
